MAPK signaling pathway, cell cycle progression, and immune checkpoint pathways in melanoma
Advances in Cutaneous Melanoma Therapy: The Emerging Role of CDK4/6 Inhibitors. Uriel Kim, et al. Pharmacol Res. 2025 Nov;221(NA). PMC12776930, F3

MAPK signaling pathway, cell cycle progression, and immune checkpoint pathways in melanoma. Top panel: Schematic of the MAPK and PI3K/AKT/mTOR signaling pathways and their downstream regulation of the cyclin–CDK–RB axis in melanoma. Activation of receptor tyrosine kinases (RTKs) by growth factors, cytokines, or mitogens stimulates the RAS–RAF–MEK–ERK and PI3K–AKT–mTOR cascades, promoting CCND1 transcription and Cyclin D–CDK4/6 complex formation. Cyclin D–CDK4/6 phosphorylates the pRB, releasing E2F transcription factors to drive cell cycle progression from G1 to S phase. Cyclin E–CDK2 and Cyclin A/B–CDK1 further regulate late G1/S and G2/M transitions. Cell cycle inhibitors from the CIP/KIP (p21CIP1, p27KIP1, p57KIP2) and INK4A (p15INK4B, p16INK4A, p18INK4C, p19INK4D) families negatively regulate CDK activity. FDA-approved targeted therapies are shown, including BRAF inhibitors (vemurafenib, dabrafenib, encorafenib) for BRAF-mutant melanoma and MEK inhibitors (trametinib, binimetinib, cobimetinib). CDK4/6 inhibitors (palbociclib, ribociclib, abemaciclib), also shown in red, are not FDA-approved for melanoma but are under investigation. Bottom panel: Interplay between tumor cells, antigen-presenting cells (APCs), and T cells in the context of immune checkpoint regulation. Left: T-cell inactivation occurs when tumor-derived PD-L1 binds PD-1 on T cells, or when FGL1 engages LAG-3, suppressing T-cell activation. APCs present tumor neoantigens via MHC class II molecules to the T-cell receptor (TCR). CTLA-4 binding to B7 competes with binding of CD28 and B7, attenuating T cell activation. Right: T-cell activation is restored by immune checkpoint blockade. Anti-PD-L1 (atezolizumab) and anti-PD-1 antibodies (pembrolizumab, nivolumab) disrupt PD-1/PD-L1 interactions, while anti-LAG-3 (relatlimab) blocks LAG-3/FGL1 signaling, and anti-CTLA-4 (ipilimumab) prevents CTLA-4–mediated inhibition, allowing CD28–B7 co-stimulation, all of which activate T cells and eliminate tumor cells

Candidate Homo sapiens genes, from OCR of the figure and alias matching: GRB2, PTEN, MTOR, CCND1, CDK4, CDK6, CDK2, CDK1, FGL1, LAG3, CD28
